Phytoene synthase 2 (psy2, UniProt A9Q2P8)

Organism: not recorded

Reactions catalysed
2 all-trans-geranyl-geranyl diphosphate => prephytoene diphosphate + Pyrophosphate
prephytoene diphosphate => Pyrophosphate + Phytoene